Kupffer Cell
Rostock disease maps (immune cells, liver, lysosome). Organism: Homo sapiens.

Steps:
- apoptotic process [Hepatocyte nucleus] activates mtDNA gene (PMID 35052595)
- mtDNA gene => mtDNA gene [Kupffer cell] (transport)
- mtDNA gene [Kupffer cell] activates CGAS [Kupffer cell] (PMID 35052595)
- gtp [Kupffer cell] => cgmp [Kupffer cell] (catalysed by CGAS [Kupffer cell]; PMID 35052595)
- cgmp [Kupffer cell] and STING1 [Kupffer cell ER] triggers nfkb (NFKB1:RELA) [Kupffer cell nucleus]
- nfkb (NFKB1:RELA) [Kupffer cell nucleus] activates kupffer cell activation [Kupffer cell nucleus]
- TNF gene [Kupffer cell nucleus] => TNF mRNA [Kupffer cell nucleus] (transcription; catalysed by kupffer cell activation [Kupffer cell nucleus]; PMID 35052595)
- IL6 gene [Kupffer cell nucleus] => IL6 mRNA [Kupffer cell nucleus] (transcription; catalysed by kupffer cell activation [Kupffer cell nucleus]; PMID 35052595)
- IL1B gene [Kupffer cell nucleus] => IL1B mRNA [Kupffer cell nucleus] (transcription; catalysed by kupffer cell activation [Kupffer cell nucleus]; PMID 35052595)
- TNF mRNA [Kupffer cell nucleus] => TNF (translation)
- TNF => TNF (transport; PMID 35052595)
- TNF activates TNFRSF1A [Kupffer cell] (PMID 22811921)
- TNFRSF1A [Kupffer cell] activates kupffer cell activation [Kupffer cell nucleus] (PMID 22811921)
- IL6 mRNA [Kupffer cell nucleus] => IL6 (translation)
- IL6 => IL6 (transport; PMID 35052595)
- IL1B mRNA [Kupffer cell nucleus] => IL1B (translation)
- IL1B => IL1B (transport; PMID 35052595)
- lps activates TLR4 [Kupffer cell] (PMID 35052595)
- TLR4 [Kupffer cell] activates CYBB [Kupffer cell] (PMID 35052595)
- CYBB [Kupffer cell] activates ros [Kupffer cell nucleus] (PMID 35052595)
- ros [Kupffer cell nucleus] activates nfkb (NFKB1:RELA) [Kupffer cell nucleus] (PMID 35052595)
- ros [Kupffer cell nucleus] activates NFE2L2 [Kupffer cell nucleus] (PMID 35052595)
- HMOX1 gene [Kupffer cell nucleus] => HMOX1 mRNA [Kupffer cell nucleus] (transcription; catalysed by NFE2L2 [Kupffer cell nucleus]; PMID 35052595)
- NQO1 gene [Kupffer cell nucleus] => NQO1 mRNA [Kupffer cell nucleus] (transcription; catalysed by NFE2L2 [Kupffer cell nucleus]; PMID 35052595)
- HMOX1 mRNA [Kupffer cell nucleus] => HMOX1 (translation)
- HMOX1 inhibits ros [Kupffer cell nucleus] (PMID 35052595)
- HMOX1 inhibits nfkb (NFKB1:RELA) [Kupffer cell nucleus] (PMID 35052595)
- NQO1 mRNA [Kupffer cell nucleus] => NQO1 (translation)
- NQO1 inhibits ros [Kupffer cell nucleus] (PMID 35052595)
- NQO1 inhibits nfkb (NFKB1:RELA) [Kupffer cell nucleus] (PMID 35052595)
- TGFB1 gene [Kupffer cell nucleus] => TGFB1 [Kupffer cell nucleus] (transcription; catalysed by LEP; PMID 36740049)
- TGFB1 [Kupffer cell nucleus] => TGFB1 (transport)
- Kupffer cell proteins (HMOX1:NQO1:IL6:TNF:IL1B) {family} [Kupffer cell] activates kupffer cell response [Kupffer cell]

Genes: HMOX1, NQO1, NFKB1, RELA, IL6, TNF, IL1B, CGAS, TLR4, STING1, CYBB, NFE2L2, TNFRSF1A, LEP, TGFB1

Small molecules and drugs: gtp, cgmp, lps, ros

Outcomes and processes: apoptotic process, kupffer cell response, kupffer cell activation